GH1: innate immunity interactions
Curated in InnateDB. Organism: Homo sapiens.

- GH1 interacts with GHR (physical association). x-ray crystallography, PMID 21889455